(13S)-hydroperoxy-(9Z,11E,15Z)-octadecatrienoate = plasmodiophorol B
Rhea reaction RHEA:75607

Left side:
- (13S)-hydroperoxy-(9Z,11E,15Z)-octadecatrienoate [(9Z,11E,13S,15Z)-13-hydroperoxyoctadeca-9,11,15-trienoate]: CHEBI:58757; formula C18H29O4, charge -1; SMILES CC/C=C\C[C@@H](/C=C/C=C\CCCCCCCC(=O)[O-])OO
Right side:
- plasmodiophorol B [plasmodiophorol B(1−)]: CHEBI:194367; formula C18H29O4, charge -1; SMILES CC[C@@H]1O[C@@H]2[C@@H](/C=C\CCCCCCCC(=O)[O-])[C@H]1C[C@H]2O
Reaction SMILES (left to right): CC/C=C\C[C@@H](/C=C/C=C\CCCCCCCC(=O)[O-])OO>>[H][C@]12C[C@@H](O)[C@H](O[C@H]1CC)[C@H]2/C=C\CCCCCCCC(=O)[O-]
Status: approved, chemically balanced.

Enzymes curated in Swiss-Prot (2 proteins, 2 organisms):
- Ectocarpus siliculosus (Brown alga) (Conferva siliculosa): HPB, Hydroperoxide bicyclase CYP5164A3, mitochondrial (D8LQS7; physiological direction left-to-right; experimental; PMID:35835431)
- Plasmodiophora brassicae (Clubroot disease agent): CYP50918A1, Mitochondrial hydroperoxide bicyclase CYP50918A1 (A0A0G4IRM5; physiological direction left-to-right; experimental; PMID:34450267)

Literature: PMID:35835431, PMID:34450267
